Pathway figure: Examples of biosynthetic pathways of different classes of GLSs (A) Biosynthetic pathway for chain‐elongated, aromatic GLSs (genes unknown)
Paper: Biotechnological approaches in glucosinolate production. Annette Petersen, et al. J Integr Plant Biol. 2018 Dec;60(12):1231-1248. PMC6585788, F1
Candidate Homo sapiens genes, from OCR of the figure and alias matching: GSTM2, PRDX6, GSTM1, ABHD16A, GSTA3, BAAT, GSTO1, GLS, ABCC8, GSTA2, GSTA4, GSTP1, GSTM3, GSTM4, GSTM5, GSTT2B, GSTT2, GSTZ1, GSTK1, MAML1, GSTA1, GSTO2, GSTA5

Caption: Examples of biosynthetic pathways of different classes of GLSs (A) Biosynthetic pathway for chain‐elongated, aromatic GLSs (genes unknown). (B) Pathway for chain‐elongated, aliphatic GLSs. (C) Pathway for indolic GLSs. In the upper (green) part the chain elongation pathway is depicted that is partially plastidic except for the cytosolic BCAT. The middle (blue) part depicts the core structure pathway and the lower (red) part depicts secondary modifications. Abbreviations: GSH, glutathione; PAPS, 3’‐phosphoadenosine‐5’‐phosphosulfate. For gene names, see text.
